NDUFC1 (Homo sapiens): relations recorded in Recon X
Pathway Commons derived these pairs by rule from the database's reactions. Any PMIDs belong to those reactions, and may not test the pair.

NDUFC1 catalyses a step that follows the step catalysed by ABAT [PMID 2925663, 7721088, 8155713, 8269919, 8786138, 9417993 and 1 more]; ALDH1B1 [PMID 7180843, 10453733, 11047755, 19185523, 19185524]; ALDH2 [PMID 7180843, 10453733, 11047755, 19185523, 19185524]; ALDH3A2 [PMID 7180843, 10453733, 11047755, 19185523, 19185524]; ALDH7A1 [PMID 7180843, 10453733, 11047755, 19185523, 19185524]; ALDH9A1 [PMID 7180843, 10453733, 11047755, 19185523, 19185524]; CFAP410 [PMID 340460, 2115809, 2923620, 3338458, 7180843, 8401296 and 8 more]; COQ3 [PMID 1965190, 7180843, 7380842, 10777520, 11051212, 19185523 and 1 more]; ENTPD1 [PMID 3081514, 7180843, 19185523, 19185524]; ENTPD3 [PMID 3081514, 7180843, 19185523, 19185524]; ENTPD8 [PMID 3081514, 7180843, 19185523, 19185524]; LEFTY1 [PMID 3597357, 7180843, 9214289, 19185523, 19185524]; MARK1 [PMID 340460, 2115809, 2923620, 3338458, 7180843, 8401296 and 8 more]; PFKL [PMID 340460, 2115809, 2923620, 3338458, 7180843, 8401296 and 8 more]; PFKM [PMID 340460, 2115809, 2923620, 3338458, 7180843, 8401296 and 8 more]; PFKP [PMID 340460, 2115809, 2923620, 3338458, 7180843, 8401296 and 8 more]; PYCR1 [PMID 3597357, 7180843, 9214289, 19185523, 19185524]; PYCR2 [PMID 3597357, 7180843, 9214289, 19185523, 19185524]; PYCR3 [PMID 3597357, 7180843, 9214289, 19185523, 19185524]; VNN1 [PMID 7180843, 10453733, 11047755, 19185523, 19185524]; VNN2 [PMID 7180843, 10453733, 11047755, 19185523, 19185524]; VNN3P [PMID 7180843, 10453733, 11047755, 19185523, 19185524].
NDUFC1 catalyses a step that precedes the step catalysed by ABAT [PMID 2925663, 7721088, 8155713, 8269919, 8786138, 9417993 and 1 more]; ALDH1B1 [PMID 7180843, 10453733, 11047755, 19185523, 19185524]; ALDH2 [PMID 7180843, 10453733, 11047755, 19185523, 19185524]; ALDH3A2 [PMID 7180843, 10453733, 11047755, 19185523, 19185524]; ALDH7A1 [PMID 7180843, 10453733, 11047755, 19185523, 19185524]; ALDH9A1 [PMID 7180843, 10453733, 11047755, 19185523, 19185524]; CFAP410 [PMID 340460, 2115809, 2923620, 3338458, 7180843, 8401296 and 8 more]; ENTPD1 [PMID 3081514, 7180843, 19185523, 19185524]; ENTPD3 [PMID 3081514, 7180843, 19185523, 19185524]; ENTPD8 [PMID 3081514, 7180843, 19185523, 19185524]; LEFTY1 [PMID 3597357, 7180843, 9214289, 19185523, 19185524]; MARK1 [PMID 340460, 2115809, 2923620, 3338458, 7180843, 8401296 and 8 more]; PFKL [PMID 340460, 2115809, 2923620, 3338458, 7180843, 8401296 and 8 more]; PFKM [PMID 340460, 2115809, 2923620, 3338458, 7180843, 8401296 and 8 more]; PFKP [PMID 340460, 2115809, 2923620, 3338458, 7180843, 8401296 and 8 more]; PYCR1 [PMID 3597357, 7180843, 9214289, 19185523, 19185524]; PYCR2 [PMID 3597357, 7180843, 9214289, 19185523, 19185524]; PYCR3 [PMID 3597357, 7180843, 9214289, 19185523, 19185524]; VNN1 [PMID 7180843, 10453733, 11047755, 19185523, 19185524]; VNN2 [PMID 7180843, 10453733, 11047755, 19185523, 19185524]; VNN3P [PMID 7180843, 10453733, 11047755, 19185523, 19185524].
NDUFC1 controls consumption of 4-Aminobutanoate [PMID 2925663, 8155713, 8269919, 8786138, 9417993]; 4-ammoniobutanal [PMID 2925663, 8155713, 8269919, 8786138, 9417993]; coenzyme Q10 [PMID 7180843, 9878551, 11695836, 12231006, 12837546, 14741580 and 5 more].
NDUFC1 controls production of 4-Aminobutanoate [PMID 2925663, 8155713, 8269919, 8786138, 9417993]; 4-ammoniobutanal [PMID 2925663, 8155713, 8269919, 8786138, 9417993]; ubiquinol-10 [PMID 7180843, 19185523, 19185524].
NDUFC1 is in a complex with NDUFA1 [PMID 12611891, 14681455, 15317750, 16756485, 16828051, 24344204 and 1 more]; NDUFA10 [PMID 12611891, 14681455, 15317750, 16756485, 16828051, 24344204 and 1 more]; NDUFA11 [PMID 12611891, 14681455, 16756485, 16828051, 24344204, 30030361]; NDUFA12 [PMID 12611891, 14681455, 16756485, 16828051, 24344204, 30030361]; NDUFA13 [PMID 12611891, 14681455, 16756485, 16828051, 24344204, 30030361]; NDUFA2 [PMID 12611891, 14681455, 16756485, 16828051, 24344204, 30030361]; NDUFA3 [PMID 12611891, 14681455, 15317750, 16756485, 16828051, 24344204 and 1 more]; NDUFA4 [PMID 12611891]; NDUFA5 [PMID 12611891, 14681455, 16756485, 16828051, 24344204, 30030361]; NDUFA6 [PMID 12611891, 14681455, 15317750, 16756485, 16828051, 24344204 and 1 more]; NDUFA7 [PMID 12611891, 14681455, 16756485, 16828051, 24344204, 30030361]; NDUFA8 [PMID 12611891, 14681455, 15317750, 16756485, 16828051, 24344204 and 1 more]; NDUFA9 [PMID 12611891, 14681455, 15317750, 16756485, 16828051, 24344204 and 1 more]; NDUFAB1 [PMID 12611891, 14681455, 16756485, 16828051, 24344204, 30030361]; NDUFB1 [PMID 12611891, 14681455, 16756485, 16828051, 24344204, 30030361]; NDUFB10 [PMID 12611891, 14681455, 16756485, 16828051, 24344204, 30030361]; NDUFB2 [PMID 12611891, 14681455, 16756485, 16828051, 24344204, 30030361]; NDUFB3 [PMID 12611891, 14681455, 16756485, 16828051, 24344204, 30030361]; NDUFB4 [PMID 12611891, 14681455, 16756485, 16828051, 24344204, 30030361]; NDUFB5 [PMID 12611891, 14681455, 16756485, 16828051, 24344204, 30030361]; NDUFB6 [PMID 12611891, 14681455, 16756485, 16828051, 24344204, 30030361]; NDUFB7 [PMID 12611891, 14681455, 16756485, 16828051, 24344204, 30030361]; NDUFB8 [PMID 12611891, 14681455, 16756485, 16828051, 24344204, 30030361]; NDUFB9 [PMID 12611891, 14681455, 16756485, 16828051, 24344204, 30030361]; NDUFC2 [PMID 12611891, 14681455, 16756485, 16828051, 24344204, 30030361].
NDUFC1 is in a complex with NDUFS1 [PMID 12611891, 14681455, 16756485, 16828051, 24344204, 30030361]; NDUFS2 [PMID 12611891, 14681455, 16756485, 16828051, 24344204, 30030361]; NDUFS3 [PMID 12611891, 14681455, 16756485, 16828051, 24344204, 30030361]; NDUFS4 [PMID 12611891, 14681455, 16756485, 16828051, 24344204, 30030361]; NDUFS5 [PMID 12611891, 14681455, 15317750, 16756485, 16828051, 24344204 and 1 more]; NDUFS6 [PMID 12611891, 14681455, 16756485, 16828051, 24344204, 30030361]; NDUFS7 [PMID 12611891, 14681455, 16756485, 16828051, 24344204, 30030361]; NDUFS8 [PMID 12611891, 14681455, 16756485, 16828051, 24344204, 30030361]; NDUFV1 [PMID 12611891, 14681455, 16756485, 16828051, 24344204, 30030361]; NDUFV2 [PMID 12611891, 14681455, 16756485, 16828051, 24344204, 30030361]; NDUFV3 [PMID 12611891, 14681455, 16756485, 16828051, 24344204, 30030361]; TUSC3.